MNXR164715: reaction in the MetaNetX namespace

Reaction: Chaxamycin D, rel- + CO2 + 10 an oxidized ferredoxin [iron-sulfur] cluster + 6 H2O = 10 a reduced ferredoxin [iron-sulfur] cluster + 10 H(+) + 4 O2 + 25-acetylchaxamycin C
Mass and charge balanced.
Compounds:
- Chaxamycin D, rel- (MNXM103725; chebi:69812), C36H45NO12, charge 0, SMILES CC(=O)O[C@H]1[C@H](C)[C@H](O)[C@H](C)[C@@H](O)[C@@H](C)/C=C/C=C\C(=O)NC2=C(C)C(=O)C3=C(C2=O)C(O)=C(C)C2=C3[C@H](O)[C@](C)(O/C=C/[C@H](O)[C@H]1C)O2
- CO2 (MNXM13; chebi:16526), CO2, charge 0, SMILES O=C=O
- an oxidized ferredoxin [iron-sulfur] cluster (MNXM178; metacycM:Oxidized-ferredoxins), Fe2S2*8, charge 2, SMILES [*][*][Fe+3]1([*][*])[S-2][Fe+3]([*][*])([*][*])[S-2]1
- H2O (WATER; mnx:WATER), H2O, charge 0, SMILES [H]O[H]
- a reduced ferredoxin [iron-sulfur] cluster (MNXM169; metacycM:Reduced-ferredoxins), Fe2S2*8, charge 1, SMILES [*][*][Fe+2]1([*][*])[S-2][Fe+3]([*][*])([*][*])[S-2]1
- H(+) (MNXM1; mnx:PROTON), H, charge 1, SMILES [H+]
- O2 (MNXM735438; chebi:15379), O2, charge 0, SMILES O=O
- 25-acetylchaxamycin C (MNXM819278; metacycM:CPD-21911), C37H47NO12, charge 0, SMILES CC(=O)O[C@H]1[C@H](C)[C@H](O)[C@H](C)[C@@H](O)[C@@H](C)/C=C/C=C\C(=O)NC2=C(C)C(=O)C3=C(C2=O)C(O)=C(C)C(O)=C3C(=O)/C(C)=C/[C@H](CO)[C@H](O)[C@H]1C
EC numbers: 1.14.15

The same reaction in each source database:
- MetaCyc RXN-20295: 25-acetylchaxamycin C + 4 dioxygen + 10 a reduced ferredoxin [iron-sulfur] cluster + 10 H+ => chaxamycin D + CO2 + 6 H2O + 10 an oxidized ferredoxin [iron-sulfur] cluster
